Curated model of A. baumannii AYE (BioModels MODEL2406250007): SUCC transport
Organism: Acinetobacter baumannii AYE
2 reactions and 1 gene.

- ATP [cytosol] + H2O [cytosol] + Succinate [extracellular space] → ADP [cytosol] + H+ [cytosol] + Phosphate [cytosol] + Succinate [cytosol]. Succinate transport via ABC system, no gene assigned.
- H+ [extracellular space] + Succinate [extracellular space] → H+ [cytosol] + Succinate [cytosol]. Succinate transport via proton symport, encoded by ABAYE_RS14255.